Regulon: SAH_riboswitch regulon
Species: Mycobacterium abscessus ATCC 19977
Database: RegPrecise 3
Biological process: Methionine metabolism
Effector: S-adenosylhomocysteine
Regulator family: RF01057
Regulog: SAH_riboswitch - Mycobacteriaceae
Regulator type: RNA regulatory element
Size: 1 genes in 1 operons
Method: comparative genomics reconstruction; positions are relative to the first gene's start codon

Regulated operons:
- metH. Element: TGGTCGAGAGGCGTT... at -95 (score 22.7). Genes: metH (MAB_2129): 5-methyltetrahydrofolate--homocysteine methyltransferase, MetH.
